Drug: Isometheptene mucate (USP)
KEGG drug D07097

[Properties]
- Formula: (C9H19N)2. C6H10O8
- Exact mass: 492.3411
- Mol weight: 492.6465

[Efficacy]
- Vasoconstrictor

[Targets]
- ADRA1A
- SLC18A2 (VMAT2)

[Pathways of the targets]
- Calcium signaling pathway (hsa04020)
- Neuroactive ligand-receptor interaction (hsa04080)
- Vascular smooth muscle contraction (hsa04270)
- Serotonergic synapse (hsa04726)

[Classification]
- Anatomical Therapeutic Chemical (ATC) classification > A ALIMENTARY TRACT AND METABOLISM > A03 DRUGS FOR FUNCTIONAL GASTROINTESTINAL DISORDERS > A03A DRUGS FOR FUNCTIONAL GASTROINTESTINAL DISORDERS > A03AX Other drugs for functional gastrointestinal disorders > A03AX10 Isometheptene
- Target-based classification of drugs > G Protein-coupled receptors > Rhodopsin family > Adrenaline > ADRA1A
- Target-based classification of drugs > Transporters > Solute carrier family > SLC18 > SLC18A2 (VMAT2)

[Comment]
- ATC code: A03AX10

[Cross-references]
- CAS: 7492-31-1
- PubChem: 51091438
- ChEMBL: CHEMBL2355839
- LigandBox: D07097
- NIKKAJI: J280.988E
